A KEGG ortholog group

## Functional classification
- KEGG Orthology (KO) > Brite Hierarchies > Protein families: signaling and cellular processes > Proteoglycans
- Proteoglycans > Extracellular matrix (ECM) proteoglycans > Small leucine-rich proteoglycan (SLRP) family > class V

The ortholog described above: podocan-like protein 1
KEGG ortholog K25038
Symbol: PODNL1

## Genes in model organisms
- Homo sapiens (human): PODNL1
- Mus musculus (house mouse): Podnl1
- Rattus norvegicus (rat): Podnl1

## References
- Mochida Y et al. Podocan-like protein: a novel small leucine-rich repeat matrix protein in bone. Biochem Biophys Res Commun 410:333-8 (2011) doi:10.1016/j.bbrc.2011.05.150
